CENPK (Homo sapiens): relations recorded in Comparative Toxicogenomics Database
Gene-to-gene relations here were derived automatically, often by joining two papers through a shared chemical. They need not mean that one gene acts on the other.

CENPK is affected by 17beta-estradiol [PMID 18310284, 20106945]; 2,3,7,8-tetrachlorodibenzodioxine [PMID 21802500, 32109520]; 2-palmitoylglycerol [PMID 37199045]; Copper [PMID 20971185]; Dasatinib [PMID 20579391]; N(alpha)-methyl-L-tryptophan [PMID 31054353]; N-Nitrosopyrrolidine [PMID 32234424]; SP2509 [PMID 29581250]; acrylamide [PMID 32763439]; aflatoxin B1 [PMID 20106945]; aflatoxin M1 [PMID 30928695]; all-trans-retinoic acid [PMID 33167477]; aristolochic acid A [PMID 33212167]; azathioprine [PMID 22623647]; azoxystrobin [PMID 33512557]; benzo[a]pyrene [PMID 17942131, 21802500, 22228805, 32234424]; bisphenol A [PMID 29275510]; cadmium atom [PMID 24376830]; calcitriol [PMID 21592394]; cisplatin [PMID 27392435, 27594783]; copper(II) sulfate [PMID 19549813]; cyclosporin A [PMID 17942131, 20106945, 21632981, 25562108]; deguelin [PMID 33512557]; dicrotophos [PMID 28302478]; dioxygen [PMID 26516004].
CENPK is affected by disodium selenite [PMID 18175754]; doxorubicin [PMID 30031762]; folic acid [PMID 24657277]; lucanthone [PMID 21148553]; methotrexate [PMID 24657277]; nickel atom [PMID 25583101]; paracetamol [PMID 22230336, 33387578]; phytoestrogen [PMID 18310284]; picoxystrobin [PMID 33512557]; potassium chromate [PMID 22714537]; propanal [PMID 26079696]; quercetin [PMID 21632981]; quinolin-8-ol [PMID 21632981]; rotenone [PMID 33512557]; sodium arsenite [PMID 22714537, 29301061, 37682722]; sunitinib [PMID 31533062]; temozolomide [PMID 31758290]; testosterone [PMID 21592394, 33359661]; urethane [PMID 28818685]; valproic acid [PMID 29154799].
CENPK is in a complex with KDM1A.